Organism: Homo sapiens
Source: PhosphoSitePlus regulatory sites

Modified sites with a known effect (1):
- S264 phosphorylation: LQDKLNEsDEQHQEN | function: molecular association, regulation; acetylation | process: cell cycle regulation; transcription, induced | other binding: DNA (disrupted) | PMID 22711989

Protein: TAF7 (TATA-box binding protein associated factor 7)
Protein type: DNA-binding; Transcription, coactivator/corepressor
UniProt: Q15545
